Organism: Thermococcus kodakarensis (strain ATCC BAA-918 / JCM 12380 / KOD1) (Pyrococcus kodakaraensis (strain KOD1))

Member: Arginine synthetase ArcE, gene arcE (TK2200), UniProt Q5JHM5, EC 6.3.-.-
  L-arginine + ADP + phosphate + H(+) <=> L-citrulline + NH4(+) + ATP [RHEA:79571] PMID:38602916
  Cofactors: Mg(2+)
  Evidence for the pathway: curator inference (PMID:38602916)
Member: Putative [LysW]-aminoadipate semialdehyde/glutamate semialdehyde transaminase, gene lysJ (TK0275), UniProt Q5JFW3, EC 2.6.1.118, 2.6.1.124
  [amino-group carrier protein]-C-terminal-gamma-(L-lysyl)-L-glutamate + 2-oxoglutarate = [amino-group carrier protein]-C-terminal-N-(1-carboxy-5-oxopentan-1-yl)-L-glutamine + L-glutamate [RHEA:41952]
  [amino-group carrier protein]-C-terminal-gamma-(L-ornithyl)-L-glutamate + 2-oxoglutarate = [amino-group carrier protein]-C-terminal-gamma-(L-glutamyl-5-semialdehyde)-L-glutamate + L-glutamate [RHEA:52672]
  Cofactors: pyridoxal 5'-phosphate
  Location: Cytoplasm
  Function: Involved in both the arginine and lysine biosynthetic pathways.
  Evidence for the pathway: by sequence model
Member: Putative [LysW]-lysine/[LysW]-ornithine hydrolase, gene lysK (TK0274), UniProt Q5JFW4, EC 3.5.1.130, 3.5.1.132
  [amino-group carrier protein]-C-terminal-gamma-(L-lysyl)-L-glutamate + H2O = [amino-group carrier protein]-C-terminal-L-glutamate + L-lysine [RHEA:48684]
  [amino-group carrier protein]-C-terminal-gamma-(L-ornithyl)-L-glutamate + H2O = [amino-group carrier protein]-C-terminal-L-glutamate + L-ornithine [RHEA:52676]
  Cofactors: Zn(2+), Co(2+)
  Location: Cytoplasm
  Function: Catalyzes the release of L-lysine from [LysW]-gamma-L-lysine and the release of L-ornithine from [LysW]-L-ornithine.
  Evidence for the pathway: by sequence model
Member: Putative [LysW]-L-2-aminoadipate/[LysW]-L-glutamate phosphate reductase, gene lysY (TK0277), UniProt Q5JFW1, EC 1.2.1.103, 1.2.1.106
  [amino-group carrier protein]-C-terminal-N-(1-carboxy-5-oxopentan-1-yl)-L-glutamine + phosphate + NADP(+) = [amino-group carrier protein]-C-terminal-N-(1-carboxy-5-phosphooxy-5-oxopentan-1-yl)-L-glutamine + NADPH + H(+) [RHEA:41948]
  [amino-group carrier protein]-C-terminal-gamma-(L-glutamyl-5-semialdehyde)-L-glutamate + phosphate + NADP(+) = [amino-group carrier protein]-C-terminal-gamma-(5-phospho-L-glutamyl)-L-glutamate + NADPH + H(+) [RHEA:52668]
  Location: Cytoplasm
  Function: Involved in both the arginine and lysine biosynthetic pathways.
  Evidence for the pathway: by sequence model

Sub-pathway: L-arginine from L-ornithine and carbamoyl phosphate
Step 1 of 3: Ornithine carbamoyltransferase, gene argF (TK0871), UniProt Q5JI16, EC 2.1.3.3
  carbamoyl phosphate + L-ornithine = L-citrulline + phosphate + H(+) [RHEA:19513]
  Location: Cytoplasm
  Evidence for the pathway: by sequence model

Pathway: L-arginine biosynthesis (amino-acid biosynthesis) in Thermococcus kodakarensis (strain ATCC BAA-918 / JCM 12380 / KOD1) (Pyrococcus kodakaraensis (strain KOD1)).
